Caption: KEGG signaling pathway enrichment analysis of methylation-related genes in the wax biosynthesis pathway(red indicates upregulated gene expression, green indicates downregulated gene expression)
Paper: Genome-wide DNA methylation analysis of Medicago sativa L. treated with plasma and plasma-activated water. Fei Xu, et al. iScience. 2025 Feb 21;28(2). PMC11883386, F10
Pathway figure: Genome-wide DNA methylation analysis of Medicago sativa L. treated with plasma and plasma-activated water
